Target: PAIP1
Organism: Homo sapiens
Identifier: Q9H074
Protein name: Polyadenylate-binding protein-interacting protein 1

Regulation collected from pathway and interaction resources:
1. WWP2 (NEDD4-like E3 ubiquitin-protein ligase WWP2) inhibits PAIP1 [SIGNOR; PMID 25266661]
2. Signalling regulators without a cited paper, each activates PAIP1: PAN2, PAN3 [Wang]
3. FOXP3 (Forkhead box protein P3) regulates transcription of PAIP1 [HTRIdb; PMID 20554955]
4. Binding partners, no direction known: PABPC1 [BioGRID, ELM, HINT, HPRD, IntAct, LMPID, Lit-BM-17, SPIKE, Wang; PMID 11997512, 37487098, 14685257, 16554297, 11051545, 11287654, 24396066, 33876849, 33961781, 35271311, 9548260, 25266661, 17145710]

Intercellular roles and location: intracellular